Autophagy and the integrated stress response
Autophagy and the integrated stress response. Guido Kroemer, et al. Mol Cell. ;40(2):280-293. PMC3127250, FIGURE 1

Several key molecular components participate in the initiation, execution and completion of autophagy. Autophagy inducers such as starvation modulate the inhibitory interaction of TORC1 with the ULK1/2 complex. Through phosphorylation of Ambra1, and maybe through other putative interactions, ULK1/2 complex (A) also regulates the activity of Beclin 1/ class III phosphatidylinositol 3-kinase (PI3K) complex (B). Beclin 1 interacts with several enhancing (blue) or inhibitory (grey) factors that modulate its binding to Vps34, the catalytic unit of the PI3K, whose lipid kinase activity is essential for autophagy. In addition to these two complexes, autophagosome formation requires the participation of two ubiquitin-like protein (Atg12 and Atg8/LC3) conjugation systems and two transmembrane proteins (Atg9 and VMP-1) (C). Whereas the roles of Atg9 and VMP-1 are currently not completely understood, both conjugation systems are essential for the biogenesis of the isolation membrane, also called ‘phagophore’. In addition, the Atg8/LC3 system is required for autophagosome transport and maturation, as well as for the selection of autophagic cargo. Fully mature autophagosomes can fuse with Rab7-positive late endosomes to form amphisomes. Finally, autophagosomes or amphisomes fuse their external membranes with those from acidic lysosomes to acquire hydrolytic activity, degrade their cargo and recycle essential biomolecules to the cytoplasm (D).

Automatic matches of the figure's words to Homo sapiens gene names (unchecked): MTOR, UVRAG, ATG13, ULK1, ULK2, AMBRA1, VMP1, ATG7, ATG3, ATG10, ATG12
